Erythrosine
Gallus gallus, Comparative Toxicogenomics Database, MeSH D004923

Effects on cell and tissue processes:
- Erythrosine results in decreased neural tube development, in Chick Embryo, Neural Tube (PMID 31715407)
